EC 3.1.31.1: micrococcal nuclease (BRENDA) (part 3 of 5)
Reaction: endonucleolytic cleavage to nucleoside 3'-phosphates and 3'-phosphooligonucleotide end-products

Protein in Staphylococcus sp.: studied in [Whitten 2000, Nishimura 2001, Schwehm 2003, Yin 2000, Li 2000, Leung 2001, Qin 2004, Maity 2004, Feng 2004, Paliwal 2004, Tanaka 2004, Maki 2004, Nguyen 2004, Hirano 2005, Frenz 2005, Ishii 2008, Baran 2008, Patel 2008, Karp 2010, Kato 2010, Balasundaram 2009, Liu 2009, Schlessman 2009, Wang 2010, Kitahara 2011]; recombinant [Su 2005, Chen 2005]; gene nuc [Hu 2010]; A0A076JRM7, A0A076JSR1, A0A076JWH6 (A0A076JRM7: gene nucM; A0A076JSR1: gene nucM; A0A076JWH6: gene nucM) [Schaumburg 2014]
Natural substrates and products in Staphylococcus sp.: DNA + H2O -> 3'-deoxymononucleotides + dinucleotides [Ishii 2008]
Substrates and products in Staphylococcus sp.: DNA -> ? [Li 2000]; DNA + H2O -> 3'-deoxymononucleotides + dinucleotides [Qin 2004, Feng 2004, Hirano 2005]; substrate is single-strand salmon sperm DNA [Wang 2010]
Metals and ions in Staphylococcus sp.: Ca2+ (hydrolysis of DNA and RNA is completely dependent on Ca2+, KM for wild-type enzyme is 0.113 mM) [Feng 2004]; Ca2+ (1 mM, unfolding forces in the presence of calcium ion are slightly increased) [Ishii 2008]; examination of salt sensitivity of pka-values (chemical shifts analyzed by NMR while titrating) His8, His46, His121 and His124. Tested variants D21N/T33V/T41I/S59A/P117G/A128A mutant, E75A mutant, E75Q mutant, and E101A mutant in 0.01 M, 0.10 M, and 1.0 M KCl [Baran 2008]; Ca2+ (enzyme is Ca2+ dependent for its activity) [Balasundaram 2009]; Ca2+ (the carboxylic groups in the active site of SNase are known to bind Ca2+) [Schlessman 2009]; Ca2+ (required) [Hu 2010]
Activators (+) in Staphylococcus sp.: NaCl (maximum activity of SNR140 and SNR141 SNAse R N-terminal fragments which extends from residues 6 to 140 and 6 to 141 respectively, 0.3 M, studies performed to explore the mechanism of nascent peptide folding) [Yin 2000]
Inhibitors (-) in Staphylococcus sp.: deoxythymidine 3',5'-diphosphate (in the presence of pdTp, unfolding forces increase drastically) [Ishii 2008]
KM in Staphylococcus sp.: 0.00409 mM for DNA (F34W/W140F mutant, 25°C, pH 7.4) [Li 2000]; 0.00431 mM for DNA (wild type, 25°C, pH 7.4) [Li 2000]; Michaelis-Menten kinetics for wild-type SNase and its mutants, overview [Hu 2010]
Specific activity in Staphylococcus sp.: 732 µmol/min/mg (pH 7.4, 25ºC) [Yin 2000]; 1270 µmol/min/mg (purified recombinant mutant SNase137, pH 7.4, 25°C) [Wang 2010]; 1319 µmol/min/mg (purified recombinant mutant SNase139, pH 7.4, 25°C) [Wang 2010]; 2018 µmol/min/mg (purified recombinant mutant SNase140, pH 7.4, 25°C) [Wang 2010]; 2298 µmol/min/mg (purified recombinant mutant SNase141, pH 7.4, 25°C) [Wang 2010]; 2553 µmol/min/mg (purified recombinant wild-type SNase, pH 7.4, 25°C) [Wang 2010]
Function in Staphylococcus sp.: physiological function (Staphylococcal nuclease degrades both DNA and RNA) [Balasundaram 2009]; thermodynamic parameters derived from urea-induced unfolding of mutant SNase140 and mutant SNase141 in comparison with those of wild-type SNase and mutant SNase140 in the presence of calcium, backbone dynamics, detailed overview. Mutant SNase140 unfolds easily compared to mutant SNase141 and wild-type SNase [Wang 2010]; residue W140 is critical to SNase structure and function [Hu 2010]; physiological function (presence and ionization of Lys66, buried in the hydrophobic core of a stabilized variant of staphylococcal nuclease, affect conformation and dynamics. The neutral Lys66 affects slow conformational fluctuations globally, whereas the effects of the charged form are localized to the region immediately surrounding position 66, when Lys66 is charged the protein expands, structural reorganization triggered by ionization of the internal Lys66, detailed overview) [Kitahara 2011]; evolution (sequence comparison and phylogenetic analysis, Staphylococcus clustering, overview. The divergent Staphylococcus aureus clade harbors a homologue of the thermostable nuclease (NucM) whose nucleotide sequence is highly divergent from those of nuc1 and nuc2 of Staphylococcus aureus reference strains) [Schaumburg 2014]
Variants in Staphylococcus sp.: S28C (this mutant contains a five-amino acid type I beta-turn from concanavalin A in place of residues 27-30 of SNase) [Nishimura 2001]; D143K (charge reversal) [Schwehm 2003]; D143N (charge reversal) [Schwehm 2003]; D19K (charge reversal) [Schwehm 2003]; D19L (charge reversal) [Schwehm 2003]; D21K (charge reversal) [Schwehm 2003]; D21N (charge reversal) [Schwehm 2003]; D77K (charge reversal) [Schwehm 2003]; D77N (charge reversal) [Schwehm 2003]; E10K (charge reversal) [Schwehm 2003]; E10Q (charge reversal) [Schwehm 2003]; E122K (charge reversal) [Schwehm 2003]; E122Q (charge reversal) [Schwehm 2003]; E135K (charge reversal) [Schwehm 2003]; E135Q (charge neutralization) [Schwehm 2003]; E57K (charge reversal) [Schwehm 2003]; E57Q (charge reversal) [Schwehm 2003]; E67Q (charge reversal) [Schwehm 2003]; E73K (charge reversal) [Schwehm 2003]; E73Q (charge reversal) [Schwehm 2003]; E75K (charge reversal) [Schwehm 2003]; E75Q (charge reversal) [Schwehm 2003]; H124E (charge reversal) [Schwehm 2003]; H124Q (charge neutralization) [Schwehm 2003]; K127E (charge reversal) [Schwehm 2003]; K127Q (charge neutralization) [Schwehm 2003]; K133Q (charge neutralization) [Schwehm 2003]; K28E (charge reversal) [Schwehm 2003]; K28Q (charge neutralization) [Schwehm 2003]; K48E (charge reversal) [Schwehm 2003]; K48Q (charge neutralization) [Schwehm 2003]; K63E (charge reversal) [Schwehm 2003]; K63Q (charge neutralization) [Schwehm 2003]; K64E (charge reversal) [Schwehm 2003]; K64Q (charge neutralization) [Schwehm 2003]; K70E (charge reversal) [Schwehm 2003]; K70Q (charge neutralization) [Schwehm 2003]; K78E (charge reversal) [Schwehm 2003]; K78Q (charge neutralization) [Schwehm 2003]; K84E (charge reversal) [Schwehm 2003]; K84Q (charge neutralization) [Schwehm 2003]; K97E (charge reversal) [Schwehm 2003]; K97Q (charge neutralization) [Schwehm 2003]; almost all mutations are destabilizing, the average loss of stability for all of the charge neutralization substitutions is 0.5 kcal/mol and the average loss of stability for all of the charge reversal substitutions is 1.0 kcal/mol [Schwehm 2003]; F34W/W140F (characterized by far and near UV CD, gel filtration, ANS-binding fluorescence, enzymatic parameters are similar to those of the wild type, similar substrate affinity to the wild type enzyme) [Li 2000]; D77G (loss of catalytic efficiency of 16% and thermal stabilty of 26% relative to the wild-type protein) [Leung 2001]; E73G (loss of catalytic efficiency of 24% and thermal stabilty of 22% relative to the wild-type protein) [Leung 2001]
Variants in Staphylococcus sp.: E73G/D77G (loss of thermal stabilty of 47% relative to the wild-type protein) [Leung 2001]; E73G/E75G (loss of thermal stabilty of 59% relative to the wild-type protein) [Leung 2001]; E73G/E75G/D77G (loss of thermal stabilty of 65% relative to the wild-type protein) [Leung 2001]; E75G/D77G (loss of thermal stabilty of 58% relative to the wild-type protein) [Leung 2001]; G20A (2% of wild-type activity. Km(Ca) is almost 20fold higher than the wild-type enzyme. Denaturation midpoint for the mutant enzyme is 1.5 M urea compared to 2.0 M urea for the wild-type enzyme) [Feng 2004]; G20I (0.21% of wild-type activity. Km(Ca) is almost 50fold higher than the wild-type enzyme. Denaturation midpoint for mutant enzyme is 0.82 M urea compared to 2.0 M urea for the wild-type enzyme) [Feng 2004]; G20V (0.45% of wild-type activity. Km(Ca) is almost 20fold higher than the wild-type enzyme. Denaturation midpoint for the mutynt enzyme is 1.1 M urea compared to 2.0 M urea for the wild-type enzyme) [Feng 2004]; A90S (pH-value, at which the acid-denaturation is half completed is 4.19, compared to pH 3.76 for wild-type enzyme. The apparent number of protons which trigger the denaturation and are taken up by the protein upon denaturation is 1.0 for the mutant enzyme compared to 1.8 for wild-type enzyme) [Tanaka 2004]; G79S (pH-value, at which the acid-denaturation is half completed is 4.39, compared to pH 3.76 for wild-type enzyme. The apparent number of protons which trigger the denaturation and are taken up by the protein upon denaturation is 1.4 for the mutant enzyme compared to 1.8 for wild-type enzyme) [Tanaka 2004]; G88V (pH-value, at which the acid-denaturation is half completed is 3.57, compared to pH 3.76 for wild-type enzyme. The apparent number of protons which trigger the denaturation and are taken up by the protein upon denaturation is 3.0 for the mutant enzyme compared to 1.8 for wild-type enzyme) [Tanaka 2004]; H124L (pH-value, at which the acid-denaturation is half completed is 2.98, compared to pH 3.76 for wild-type enzyme. The apparent number of protons which trigger the denaturation and are taken up by the protein upon denaturation is 2.8 for the mutant enzyme compared to 1.8 for wild-type enzyme) [Tanaka 2004]; L25A (pH-value, at which the acid-denaturation is half completed is 4.15, compared to pH 3.76 for wild-type enzyme. The apparent number of protons which trigger the denaturation and are taken up by the protein upon denaturation is 1.2 for the mutant enzyme compared to 1.8 for wild-type enzyme) [Tanaka 2004]
Variants in Staphylococcus sp.: V66L (pH-value, at which the acid-denaturation is half completed is 3.36, compared to pH 3.76 for wild-type enzyme. The apparent number of protons which trigger the denaturation and are taken up by the protein upon denaturation is 2.6 for the mutant enzyme compared to 1.8 for wild-type enzyme) [Tanaka 2004]; V66L/G79S/G88V (pH-value, at which the acid-denaturation is half completed is 3.67, compared to pH 3.76 for wild-type enzyme. The apparent number of protons which trigger the denaturation and are taken up by the protein upon denaturation is 1.1 for the mutant enzyme compared to 1.8 for wild-type enzyme) [Tanaka 2004]; V66L/G88V (pH-value, at which the acid-denaturation is half completed is 3.42, compared to pH 3.76 for wild-type enzyme. The apparent number of protons which trigger the denaturation and are taken up by the protein upon denaturation is 1.6 for the mutant enzyme compared to 1.8 for wild-type enzyme) [Tanaka 2004]; DELTA1-139 (mutant lacks tertiary structure, fluorescence of the mutant is much lower than that of the wild-type enzyme) [Su 2005]; DELTA1-141 (intact tertiary conformation, melting point is nearly identical to wild-type enzyme) [Su 2005]; K133A (intact tertiary conformation, melting point is 4.6°C lower than that of the wild-type enzyme) [Su 2005]; W140A (mutant lacks tertiary structure, fluorescence of the mutant is much lower than that of the wild-type enzyme) [Su 2005]; D143G (Tm value for mutant enzyme is 50.53°C, compared to 50.98°C for wild-type enzyme) [Chen 2005]; D146G (Tm value for mutant enzyme is 50.99°C, compared to 50.98°C for wild-type enzyme) [Chen 2005]; D19G (Tm value for mutant enzyme is 52.06°C, compared to 50.98°C for wild-type enzyme) [Chen 2005]; D21G (Tm value for mutant enzyme is 53.74°C, compared to 50.98°C for wild-type enzyme) [Chen 2005]; D40G (Tm value for mutant enzyme is 50.44°C, compared to 50.98°C for wild-type enzyme) [Chen 2005]; D77G (Tm value for mutant enzyme is 44.14°C, compared to 50.98°C for wild-type enzyme) [Chen 2005]; D83G (Tm value for mutant enzyme is 37.21°C, compared to 50.98°C for wild-type enzyme) [Chen 2005]; D95G (Tm value for mutant enzyme is 37.38°C, compared to 50.98°C for wild-type enzyme) [Chen 2005]; E101G (Tm value for mutant enzyme is 43.04°C, compared to 50.98°C for wild-type enzyme) [Chen 2005]; E10G (Tm value for mutant enzyme is 43.8°C, compared to 50.98°C for wild-type enzyme) [Chen 2005]; E122G (Tm value for mutant enzyme is 44.12°C, compared to 50.98°C for wild-type enzyme) [Chen 2005]
Variants in Staphylococcus sp.: E129G (Tm value for mutant enzyme is 34.59°C, compared to 50.98°C for wild-type enzyme) [Chen 2005]; E135G (Tm value for mutant enzyme is 44.54°C, compared to 50.98°C for wild-type enzyme) [Chen 2005]; E142G (Tm value for mutant enzyme is 49.41°C, compared to 50.98°C for wild-type enzyme) [Chen 2005]; E43G (Tm value for mutant enzyme is 54.99°C, compared to 50.98°C for wild-type enzyme) [Chen 2005]; E52G (Tm value for mutant enzyme is 52.1°C, compared to 50.98°C for wild-type enzyme) [Chen 2005]; E57G (Tm value for mutant enzyme is 46.6°C, compared to 50.98°C for wild-type enzyme) [Chen 2005]; E67G (Tm value for mutant enzyme is 46.53°C, compared to 50.98°C for wild-type enzyme) [Chen 2005]; E73G (Tm value for mutant enzyme is 37°C, compared to 50.98°C for wild-type enzyme) [Chen 2005]; E75G (Tm value for mutant enzyme is 36.99°C, compared to 50.98°C for wild-type enzyme) [Chen 2005]; F76W/W140H (mutation causes decrease in thermal stability) [Maki 2004]; W140F (mutation causes decrease in thermal stability) [Maki 2004]; W140H (mutation causes decrease in thermal stability) [Maki 2004]; W140L (mutation causes decrease in thermal stability) [Maki 2004]; W140Y (mutation causes decrease in thermal stability) [Maki 2004]; I92E (wild-type enzyme exhibits a broad range of pH-independence from pH 4.5 to pH 9, mutant enzyme exhibits pronounced pH-dependence with a maximal stability at pH 4.9) [Nguyen 2004]; I92K (wild-type enzyme exhibits a broad range of pH-independence from pH 4.5 to pH 9.0, mutant enzyme exhibits pronounced pH-dependence with a maximal stability at pH 9.8) [Nguyen 2004]; W140A (DNA hydrolysis activity is 70% of wild-type activity) [Hirano 2005]; W140C (DNA hydrolysis activity is 75% of wild-type activity) [Hirano 2005]; W140D (DNA hydrolysis activity is 65% of wild-type activity) [Hirano 2005]; W140E (DNA hydrolysis activity is 65% of wild-type activity) [Hirano 2005]; W140F (native-like structure and native-like activity under physiological conditions) [Hirano 2005]; W140G (DNA hydrolysis activity is 75% of wild-type activity) [Hirano 2005]; W140H (native-like structure and native-like activity under physiological conditions) [Hirano 2005]; W140I (DNA hydrolysis activity is 70% of wild-type activity) [Hirano 2005]; W140K (DNA hydrolysis activity is 70% of wild-type activity) [Hirano 2005]; W140L (DNA hydrolysis activity is 75% of wild-type activity) [Hirano 2005]; W140M (DNA hydrolysis activity is 70% of wild-type activity) [Hirano 2005]
Variants in Staphylococcus sp.: W140N (DNA hydrolysis activity is 75% of wild-type activity) [Hirano 2005]; W140P (DNA hydrolysis activity is 55% of wild-type activity) [Hirano 2005]; W140Q (DNA hydrolysis activity is 75% of wild-type activity) [Hirano 2005]; W140R (DNA hydrolysis activity is 75% of wild-type activity) [Hirano 2005]; W140S (DNA hydrolysis activity is 75% of wild-type activity) [Hirano 2005]; W140T (DNA hydrolysis activity is 75% of wild-type activity) [Hirano 2005]; W140V (DNA hydrolysis activity is 75% of wild-type activity) [Hirano 2005]; W140Y (native-like structure and native-like activity under physiological conditions) [Hirano 2005]; A1C/Q149C (SNase double mutant, N- and C-terminal residues replaced by cysteine, constructed from the plasmid (pMT7-SN) of wild-type SNase using the Kunkel method, can form disulfide bond) [Ishii 2008]; A128S single point mutation in D21N/T33V/T41I/S59A/P117G/A128A, designed to study inductive effects and longer-range interactions between elements of the network, pKa values of histidines (His8, His46, His121, His124) are obtained by analysis of the pH titration monitored through the 1 H chemical shifts of the C(epsilon) H resonance of each histidine (NMR spectroscopy) [Baran 2008]; D21N/T33V/T41I/S59A/P117G/A128A hyperstable engineered form of staphylococcal nuclease (SNase) [Baran 2008]; D77A single point mutation in D21N/T33V/T41I/S59A/P117G/A128A, designed to study inductive effects and longer-range interactions between elements of the network, pKa values of histidines (His8, His46, His121, His124) are obtained by analysis of the pH titration monitored through the 1 H chemical shifts of the C(epsilon) H resonance of each histidine (NMR spectroscopy) , determination of tautomeric states of His121 and His124, pH near pI [Baran 2008]; D77N single point mutation in D21N/T33V/T41I/S59A/P117G/A128A, designed to study inductive effects and longer-range interactions between elements of the network, pKa values of histidines (His8, His46, His121, His124) are obtained by analysis of the pH titration monitored through the 1 H chemical shifts of the C(epsilon) H resonance of each histidine (NMR spectroscopy) , determination of tautomeric states of His121 and His124, pH near pI [Baran 2008]; E101A single point mutation in D21N/T33V/T41I/S59A/P117G/A128A, designed to examine shortrange effects on His124, pKa values of histidines (His8, His46, His121, His124) are obtained by analysis of the pH titration monitored through the 1 H chemical shifts of the C(epsilon) H resonance of each histidine (NMR spectroscopy) [Baran 2008]
Variants in Staphylococcus sp.: E73A single point mutation in D21N/T33V/T41I/S59A/P117G/A128A, designed to study inductive effects and longer-range interactions between elements of the network, pKa values of histidines (His8, His46, His121, His124) are obtained by analysis of the pH titration monitored through the 1 H chemical shifts of the C(epsilon) H resonance of each histidine (NMR spectroscopy) [Baran 2008]; E75A single point mutation in D21N/T33V/T41I/S59A/P117G/A128A, designed to examine short-range (up to 6.4 Angstrom) Coulomb and hydrogen bonding effects on His121, pKa values of histidines (His8, His46, His121, His124) are obtained by analysis of the pH titration monitored through the 1 H chemical shifts of the C(epsilon) H resonance of each histidine (NMR spectroscopy), determination of tautomeric states of His121 and His124, pH near pI [Baran 2008]; E75Q single point mutation in D21N/T33V/T41I/S59A/P117G/A128A, designed to examine short-range (up to 6.4 Angstrom) Coulomb and hydrogen bonding effects on His121, pKa values of histidines (His8, His46, His121, His124) are obtained by analysis of the pH titration monitored through the 1 H chemical shifts of the C(epsilon) H resonance of each histidine (NMR spectroscopy) [Baran 2008]; K127A single point mutation in D21N/T33V/T41I/S59A/P117G/A128A, designed to examine shortrange effects on His124, pKa values of histidines (His8, His46, His121, His124) are obtained by analysis of the pH titration monitored through the 1 H chemical shifts of the C(epsilon) H resonance of each histidine (NMR spectroscopy) [Baran 2008]; K9A single point mutation in D21N/T33V/T41I/S59A/P117G/A128A, designed to study inductive effects and longer-range interactions between elements of the network, pKa values of histidines (His8, His46, His121, His124) are obtained by analysis of the pH titration monitored through the 1 H chemical shifts of the C(epsilon) H resonance of each histidine (NMR spectroscopy) [Baran 2008]; Y91A single point mutation in D21N/T33V/T41I/S59A/P117G/A128A, designed to examine short-range (up to 6.4 Angstrom) Coulomb and hydrogen bonding effects on His121, pKa values of histidines (His8, His46, His121, His124) are obtained by analysis of the pH titration monitored through the 1 H chemical shifts of the C(epsilon) H resonance of each histidine (NMR spectroscopy) [Baran 2008]; Y91F single point mutation in D21N/T33V/T41I/S59A/P117G/A128A, designed to examine short-range (up to 6.4 Angstrom) Coulomb and hydrogen bonding effects on His121, pKa values of histidines (His8, His46, His121, His124) are obtained by analysis of the pH titration monitored through the 1 H chemical shifts of the C(epsilon) H resonance of each histidine (NMR spectroscopy) , determination of tautomeric states of His121 and His124, pH near pI [Baran 2008]
Variants in Staphylococcus sp.: Y93A single point mutation in D21N/T33V/T41I/S59A/P117G/A128A, designed to examine short-range (up to 6.4 Angstrom) Coulomb and hydrogen bonding effects on His121, pKa values of histidines (His8, His46, His121, His124) are obtained by analysis of the pH titration monitored through the 1 H chemical shifts of the C(epsilon) H resonance of each histidine (NMR spectroscopy) , determination of tautomeric states of His121 and His124, pH near pI [Baran 2008]; Y93F single point mutation in D21N/T33V/T41I/S59A/P117G/A128A, designed to examine short-range (up to 6.4 Angstrom) Coulomb and hydrogen bonding effects on His121, pKa values of histidines (His8, His46, His121, His124) are obtained by analysis of the pH titration monitored through the 1 H chemical shifts of the C(epsilon) H resonance of each histidine (NMR spectroscopy) , determination of tautomeric states of His121 and His124, pH near pI [Baran 2008]; V66D/P117G/H124L/S128A (production by site-directed mutagenesis, pka value shifts to 7.79 and, after chemical denaturation, to 8.05) [Karp 2010]; V66D/P117G/H124L/S128A/G50F/V51N/DELTA44-49 (production by site-directed mutagenesis, pka value shifts to 8.95 and, after chemical denaturation, to 8.73) [Karp 2010]; V66E/P117G/H124L/S128A (production by site-directed mutagenesis, pka value shifts to 8.80 and, after chemical denaturation, to 8.99) [Karp 2010]; V66E/P117G/H124L/S128A/G50F/V51N/DELTA44-49 (production by site-directed mutagenesis, pka value shifts to 9.07 and, after chemical denaturation, to 8.80) [Karp 2010]; V66K (production by site-directed mutagenesis, pka value shifts to 6.38 after chemical denaturation) [Karp 2010]; V66K/P117G/H124L/S128A (production by site-directed mutagenesis, pka value shifts to 6.35) [Karp 2010]; V66K/P117G/H124L/S128A/G50F/V51N/DELTA44-49 (production by site-directed mutagenesis, pka value shifts to 5.63 and, after chemical denaturation, to 5.83) [Karp 2010]; Y54C/I139C (production by site-directed mutagenesis, the oxidized form assumes a more compact denatured structure under acidic conditions than the wild type, the kinetic measurements reveal that the refolding reactions of both the reduced and oxidized forms of mutant are similar to those of the wild type protein) [Kato 2010]; Y54C/I139C/DELTA140-149 (production by site-directed mutagenesis, under physiological conditions, the reduced form appears to assume a denatured structure, in contrast, the oxidized form forms a native-like structure) [Kato 2010]
Variants in Staphylococcus sp.: K28C/H124C (generated by site-directed mutagenesis, native and non-native conformations are observed, and the non-native conformation expands with increasing guanidinium hydrochloride concentrations, the non-native chains of the derivative exhibits different changes of persistence length at higher guanidinium hydrochloride concentrations, suggesting a subdomain-specific collapse of the denatured state of SNase, this local chain specific collapse is likely to play a role in modulating the formation of early intermediate during protein folding) [Liu 2009]; K28C/K97C (generated by site-directed mutagenesis, native and non-native conformations are observed, and the non-native conformation expands with increasing guanidinium hydrochloride concentrations, the non-native chains of the derivative exhibits different changes of persistence length at higher guanidinium hydrochloride concentrations, suggesting a subdomain-specific collapse of the denatured state of SNase, this local chain specific collapse is likely to play a role in modulating the formation of early intermediate during protein folding) [Liu 2009]; G50F/V51N/P117G/H124L/S128A/DELTA44-49 (hyperstable, acid-resistant mutant form of enzyme known as delta+PHS) [Schlessman 2009]; generation by site-directed mutagenesis of C-terminal truncated SNases, i.e. SNase137, SNase139, SNase140, and SNase141 containing residues 1-137, 1-139, 1-140, and 1-141, respectively. The mutants show reduced activities compared to the wild-type enzyme. Determination of the secondary structures of the four SNase fragments, overview [Wang 2010]; F61W/W140A (the mutant shows reduced activity with higher Michaelis-Menten constants, Km, and lower maximum reaction rate compared to the wild-type enzyme, the mutant also shows a more rapid loss of secondary and tertiary structure by Gdn-HCl unfolding than the wild-type enzyme) [Hu 2010]; W140A (the mutant shows reduced activity with higher Michaelis-Menten constants, Km, and lower maximum reaction rate compared to the wild-type enzyme, the mutant also shows a more rapid loss of secondary and tertiary structure by Gdn-HCl unfolding than the wild-type enzyme) [Hu 2010]; Y93W/W140A (the mutant shows reduced activity with higher Michaelis-Menten constants, Km, and lower maximum reaction rate compared to the wild-type enzyme, the mutant also shows a more rapid loss of secondary and tertiary structure by Gdn-HCl unfolding than the wild-type enzyme) [Hu 2010]; V66K (the substitution affects the H/D exchange properties of the protein globally, even when Lys66 is neutral. The conformational dynamics of the protein probed by H/D exchange indicate that, while both the global fluctuation and the local fluctuation are increased by the substitution, the global fluctuations are enhanced by protonation of Lys-66) [Kitahara 2011]
Subunits in Staphylococcus sp.: monomer or dimer (small globular protein (149 amino acid residues), native protein: no disulfide bond, double mutant (A1C/Q149C): can form disulfide bond) [Ishii 2008]; secondary structure of SNase and its mutants, W140A and Y93W/W140A have less alpha-helical content than the wild-type, overview [Hu 2010]
pH optimum in Staphylococcus sp.: 7.4 (assay at) [Wang 2010]; 8.8 (assay at) [Hu 2010]
pH range in Staphylococcus sp.: 2.5-8 (the overall secondary and tertiary structure of SNase remains unchanged between pH 2.5 and 8.0) [Schlessman 2009]
Temperature optimum in Staphylococcus sp.: 25 °C (assay at) [Wang 2010]
pH stability in Staphylococcus sp.: 3.5-9 (measurement of stability by two methods: first fluorescence-monitored denaturation with urea, hydrochloric acid and heat. Second by numerical integration of acid titration curves measured potentiometrically under native and unfolding conditions) [Whitten 2000]; 4.15 (pH-value, at which the acid-denaturation is half completed in wild-type enzyme) [Tanaka 2004]; 4.5-9 (25°C, wild-type enzyme is stable in the range) [Nguyen 2004]; 4.8 (25°C, maximal stability of mutant enzyme I92E) [Nguyen 2004]; 9.8 (25°C, maximal stability of mutant enzyme I92K) [Nguyen 2004]
Thermal stability in Staphylococcus sp.: 48 °C (melting point of mutant enzyme K133A is 47.7°C) [Su 2005]; 52 °C (melting poit of the wild-type enzyme is 52.32°) [Su 2005]; 53 °C (melting point of the mutant enzyme DELTA1-141 is 52.8°C) [Su 2005]; 51 °C (Tm-value for wild-type enzyme is 30.98°C) [Chen 2005]; 66 °C (Tm-value of wild-type enzyme is 66.3°C) [Maki 2004]; 39 °C (Tm-value of mutant enzyme W140F is 39.1°C, Tm-value of mutant enzyme W140Y is 38.6°C) [Hirano 2005]; 42 °C (Tm-value of mutant enzyme is 41.8°C) [Hirano 2005]; 51 °C (Tm-value of wild-type enzyme is 50.7°C) [Hirano 2005]
Stability in Staphylococcus sp.: presence of moderate to high concentrations of salt at neutral pH significantly increases thermodinamical stability in both mutant and wild-type enzymes. [Nishimura 2001]; perchlorate-denatured state has a very high content of secondary structure with no tertiary structure [Maity 2004]; denaturation midpoint for urea is 1.5 M for mutant G20A, 1.1 M urea for mutant G20V, 0.82 Murea or mutant G20I and 2.0 M for wild-type enzyme [Feng 2004]; pressure denaturation of staphylococcal nuclease over a pressure range of 1-3 kilobars at 25°C is studied by neutron small-angle scattering and molecular simulation. The globular structure of the enzyme is retained across the folding/unfolding transition although this structure is less compact and elongated relative to the native structure. The findings support a mechanism for the pressure-induced unfolding of the enzyme in which water penetration into the hydrophobic core plays a central role [Paliwal 2004]; neural network-based prediction of mutation-induced protein stability changes [Frenz 2005]; examination of acid-induced denaturation (monitored by intrinsic fluorescence of Trp140) measuring deltaG0H2O: D21N/T33V/T41I/S59A/P117G/A128A mutant: 9.5 kcal/mol, K9A mutant: 6.5 kcal/mol, Y91A mutant: 4.5 kcal/mol, Y91F mutant: 6.7 kcal/mol, Y93A mutant: 3.6 kcal/mol, Y93F mutant: 7.5 kcal/mol, E101A mutant: 8.4 kcal/mol, K127A mutant: 8.9 kcal/mol, A128S mutant: 8.2 kcal/mol. Examination of denaturation (monitored by intrinsic fluorescence of Trp140) with guanidinium chloride measuring the pH at the midpoint of the acid-induced unfolding: D21N/T33V/T41I/S59A/P117G/A128A mutant: 3.05, K9A mutant: 3.16, E73A mutant: 3.21, E75A mutant: 3.28, E75Q mutant: 3.27, D77A mutant: 3.31, Y91A mutant: 3.83, Y93A mutant: 4.10, E101A mutant: 3.14, K127A mutant: 2.94, A128S mutant: 3.20 [Baran 2008]; native hairpin conformation is more stable than non-native conformation [Patel 2008]; denaturation of staphylococcal nuclease is induced by guanidinium hydrochloride, wild type and unlabeled mutant proteins are denatured in 20 mM Tris-HCl containing 0.1 M NaCl, pH 7.6 and 10 mM CaCl2, containing various concentrations of guanidinium hydrochloride at 25°C for 20 h to reach equilibrium [Liu 2009]

References:
[Whitten 2000] Whitten, S.T.; Garcia-Moreno, E.B. pH dependence of stability of staphylococcal nuclease: evidence of substantial electrostatic interactions in the denatured state (2000), Biochemistry, 39, 14292-14304.
[Nishimura 2001] Nishimura, C.; Uversky, V.N.; Fink, A.L. Effect of salts on the stability and folding of staphylococcal nuclease (2001), Biochemistry, 40, 2113-2128.
[Schwehm 2003] Schwehm, J.M.; Fitch, C.A.; Dang, B.N.; Garcia-Moreno, E.B.; Stites, W.E. Changes in stability upon charge reversal and neutralization substitution in staphylococcal nuclease are dominated by favorable electrostatic effects (2003), Biochemistry, 42, 1118-1128.
[Yin 2000] Yin, J.; Jing, G. Tryptophan 140 is important, but serine 141 Is essential for the formation of the integrated conformation of staphylococcal nuclease (2000), J. Biochem., 128, 113-119.
[Li 2000] Li, Y.; Jing, G. Double point mutant F34W/W140F of staphylococcal nuclease is in a molten globule state but highly competent to fold into a functional conformation (2000), J. Biochem., 128, 739-744.
[Leung 2001] Leung, K.W.; Liaw, Y.C.; Chan, S.C.; Lo, H.Y.; Musayev, F.N.; Chen, J.Z.; Fang, H.J.; Chen, H.M. Significance of local electrostatic interactions in staphylococcal nuclease studied by site-directed mutagenesis (2001), J. Biol. Chem., 276, 46039-46045.
[Qin 2004] Qin, C.F.; Qin, E.D. Development of cell lines stably expressing staphylococcal nuclease fused to dengue 2 virus capsid protein for CTVI (2004), Acta Biochim. Biophys. Sin., 36, 577-582.
[Maity 2004] Maity, H.; Eftink, M.R. Perchlorate-induced conformational transition of Staphylococcal nuclease: evidence for an equilibrium unfolding intermediate (2004), Arch. Biochem. Biophys., 431, 119-123.
[Feng 2004] Feng, Y.; Huang, S.; Zhang, W.; Zeng, Z.; Zou, X.; Zhong, L.; Peng, J.; Jing, G. The effects of amino acid replacements of glycine 20 on conformational stability and catalysis of staphylococcal nuclease (2004), Biochimie, 86, 893-901.
[Paliwal 2004] Paliwal, A.; Asthagiri, D.; Bossev, D.P.; Paulaitis, M.E. Pressure denaturation of staphylococcal nuclease studied by neutron small-angle scattering and molecular simulation (2004), Biophys. J., 87, 3479-3492.
[Tanaka 2004] Tanaka, A. Fluorometric study of the acid-induced denaturation of Staphylococcal nuclease and its mutant forms (2004), Biosci. Biotechnol. Biochem., 68, 1293-1298.
[Su 2005] Su, Z.; Wu, J.M.; Fang, H.J.; Tsong, T.Y.; Chen, H.M. Local stability identification and the role of a key aromatic amino acid residue in staphylococcal nuclease refolding (2005), FEBS J., 272, 3960-3966.
[Chen 2005] Chen, H.M.; Chan, S.C.; Leung, K.W.; Wu, J.M.; Fang, H.J.; Tsong, T.Y. Local stability identification and the role of key acidic amino acid residues in staphylococcal nuclease unfolding (2005), FEBS J., 272, 3967-3974.
[Maki 2004] Maki, K.; Cheng, H.; Dolgikh, D.A.; Shastry, M.C.R.; Roder, H. Early events during folding of wild-type staphylococcal nuclease and a single-tryptophan variant studied by ultrarapid mixing (2004), J. Mol. Biol., 338, 383-400.
[Nguyen 2004] Nguyen, D.M.; Leila Reynald, R.; Gittis, A.G.; Lattman, E.E. X-ray and thermodynamic studies of staphylococcal nuclease variants I92E and I92K: insights into polarity of the protein interior (2004), J. Mol. Biol., 341, 565-574.
[Hirano 2005] Hirano, S.; Kamikubo, H.; Yamazaki, Y.; Kataoka, M. Elucidation of information encoded in tryptophan 140 of staphylococcal nuclease (2005), Proteins, 58, 271-277.
[Frenz 2005] Frenz, C.M. Neural network-based prediction of mutation-induced protein stability changes in Staphylococcal nuclease at 20 residue positions (2005), Proteins, 59, 147-151.
[Ishii 2008] Ishii, T.; Murayama, Y.; Katano, A.; Maki, K.; Kuwajima, K.; Sano, M. Probing force-induced unfolding intermediates of a single staphylococcal nuclease molecule and the effect of ligand binding (2008), Biochem. Biophys. Res. Commun., 375, 586-591.
[Baran 2008] Baran, K.L.; Chimenti, M.S.; Schlessman, J.L.; Fitch, C.A.; Herbst, K.J.; Garcia-Moreno, B.E. Electrostatic effects in a network of polar and ionizable groups in staphylococcal nuclease (2008), J. Mol. Biol., 379, 1045-1062.
[Patel 2008] Patel, S.; Sasidhar, Y.U. A shorter peptide model from staphylococcal nuclease for the folding-unfolding equilibrium of a beta-hairpin shows that unfolded state has significant contribution from compact conformational states (2008), J. Struct. Biol., 164, 60-74.
[Karp 2010] Karp, D.A.; Stahley, M.R.; Garcia-Moreno E, B. Conformational consequences of ionization of Lys, Asp and Glu buried at position 66 in staphylococcal nuclease (2010), Biochemistry, 49, 4138-4146.
[Kato 2010] Kato, S.; Kamikubo, H.; Hirano, S.; Yamazaki, Y.; Kataoka, M. Nonlocal interactions are responsible for tertiary structure formation in staphylococcal nuclease (2010), Biophys. J., 98, 678-686.
[Balasundaram 2009] Balasundaram, B.; Nesbeth, D.; Ward, J.M.; Keshavarz-Moore, E.; Bracewell, D.G. Step change in the efficiency of centrifugation through cell engineering: co-expression of Staphylococcal nuclease to reduce the viscosity of the bioprocess feedstock (2009), Biotechnol. Bioeng., 104, 134-142.
[Liu 2009] Liu, P.; Meng, X.; Qu, P.; Zhao, X.S.; Wang, C.C. Subdomain-specific collapse of denatured staphylococcal nuclease revealed by single molecule fluorescence resonance energy transfer measurements (2009), J. Phys. Chem. B, 113, 12030-12036.
[Schlessman 2009] Schlessman, J.L.; Garcia-Moreno, B.E. Molecular determinants of the pKa values of Asp and Glu residues in staphylococcal nuclease (2009), Proteins, 77, 570-588.
[Wang 2010] Wang, M.; Feng, Y.; Yao, H.; Wang, J. Importance of the C-terminal loop L137-S141 for the folding and folding stability of staphylococcal nuclease (2010), Biochemistry, 49, 4318-4326.
[Hu 2010] Hu, H.Y.; Wu, M.C.; Fang, H.J.; Forrest, M.D.; Hu, C.K.; Tsong, T.Y.; Chen, H.M. The role of tryptophan in staphylococcal nuclease stability (2010), Biophys. Chem., 151, 170-177.
[Kitahara 2011] Kitahara, R.; Hata, K.; Maeno, A.; Akasaka, K.; Chimenti, M.; Garcia-Moreno, E.; Schroer, M.; Jeworrek, C.; Tolan, M.; Winter, R.; Roche, J.; Roumestand, C.; Montet de Guillen, K.; Royer, C. Structural plasticity of staphylococcal nuclease probed by perturbation with pressure and pH (2011), Proteins, 79, 1293-1305.
[Schaumburg 2014] Schaumburg, F.; Pauly, M.; Schubert, G.; Shittu, A.; Tong, S.; Leendertz, F.; Peters, G.; Becker, K. Characterization of a novel thermostable nuclease homolog (NucM) in a highly divergent Staphylococcus aureus clade (2014), J. Clin. Microbiol., 52, 4036-4038.